Candidate Homo sapiens genes, from OCR of the figure and alias matching: GAST, GAL, SKP1, GAN

Caption: Expression level of GA biosynthesis pathway-related genes (a) and a model of the F-box gene regulation of dwarfness of the ftdm mutant (b). GGDP: trans-geranylgeranyl diphosphate; CPS: ent-copalyldiphosphate synthase; KS: ent-kaurene synthase; KO: ent-kaurene oxidase; KAO: entkaurenoic acid oxidase; 20ox: GA 20-oxidase; 3ox: GA 3-oxidase; 2ox: GA 2-oxidase; GID: gibberellin receptor protein; SLY: SLEEPY. The black arrow indicates a decrease in the contents of GA4 and GA7. The black asterisk indicates the mutation detected in the F-box protein SKIP14
Paper: Comparative transcriptomic analysis reveals the regulatory mechanism of the gibberellic acid pathway of Tartary buckwheat (Fagopyrum tataricum (L.) Gaertn.) dwarf mutants. Zhaoxia Sun, et al. BMC Plant Biol. 2021;21:206. PMC8086092, F12
Pathway figure: Comparative transcriptomic analysis reveals the regulatory mechanism of the gibberellic acid pathway of Tartary buckwheat (Fagopyrum tataricum (L.) Gaertn.) dwarf mutants
